A compound

## Properties
* Formula: C28H53O8PR2

## Reactions
* this compound + 2 Ferrocytochrome b5 + Oxygen + 2 H+ <=> 1-[(15Z)-Tetracos-15-enoyl]-2-acyl-[phosphoglycerolipid] + 2 Ferricytochrome b5 + 2 H2O (R12234, EC 1.14.19.75)

Name of this compound: 1-Tetracosanoyl-2-acyl-[phosphoglycerolipid]
KEGG compound C22019

## Comment
* Generic compound in reaction hierarchy

## Cross-references
* PubChem: 384585079
